A KEGG ortholog group

[Functional classification]
* KEGG Orthology (KO) > Not Included in Pathway or Brite > Unclassified: metabolism > Enzymes with EC numbers
* Enzymes > 1. Oxidoreductases > 1.13  Acting on single donors with incorporation of molecular oxygen (oxygenases) > 1.13.12  With incorporation of one atom of oxygen (internal monooxygenases or internal mixed-function oxidases) > 1.13.12.7  firefly luciferase

This ortholog is photinus-luciferin 4-monooxygenase (ATP-hydrolysing).
KEGG ortholog K05914
EC: 1.13.12.7

[Cross-references]
* GO: 0047077

[References]
* Ugarova NN. Luciferase of Luciola mingrelica fireflies. Kinetics and regulation mechanism. J Biolumin Chemilumin 4:406-18 (1989) PMID:2801227
* Devine JH et al. Luciferase from the east European firefly Luciola mingrelica: cloning and nucleotide sequence of the cDNA, overexpression in Escherichia coli and purification of the enzyme. Biochim Biophys Acta 1173:121-32 (1993) PMID:8504162
